Purine nucleoside salvage in Archaeoglobus fulgidus (strain ATCC 49558 / DSM 4304 / JCM 9628 / NBRC 100126 / VC-16)

Class: Purine metabolism

Member: Probable 6-oxopurine nucleoside phosphorylase, gene AF_1788, UniProt O28486, EC 2.4.2.1
  a purine D-ribonucleoside + phosphate = a purine nucleobase + alpha-D-ribose 1-phosphate [RHEA:19805]
  Function: Purine nucleoside phosphorylase which is highly specific for 6-oxopurine nucleosides. Cleaves guanosine or inosine to respective bases and sugar-1-phosphate molecules. Involved in purine salvage.
  Evidence for the pathway: by sequence model
